Reaction catalysed:
- 6-phospho-D-gluconate + NADP(+) = 6-phospho-2-dehydro-D-gluconate + NADPH + H(+)
- 6-phospho-D-gluconate + NAD(+) = 6-phospho-2-dehydro-D-gluconate + NADH + H(+)
Rhea reactions: 6-phospho-D-gluconate + NADP(+) = 6-phospho-2-dehydro-D-gluconate + NADPH + H(+) (RHEA:16817); 6-phospho-D-gluconate + NAD(+) = 6-phospho-2-dehydro-D-gluconate + NADH + H(+) (RHEA:16821)

This is EC 1.1.1.43, phosphogluconate 2-dehydrogenase.
Other names: 6-phosphogluconate 2-dehydrogenase; 6-phosphogluconic dehydrogenase
Class: Oxidoreductases (EC 1.-.-.-) > Acting on the CH-OH group of donors (EC 1.1.-.-) > With NAD(+) or NADP(+) as acceptor (EC 1.1.1.-)
